Type: protein
Organism: Homo sapiens

Curated causal relations that act on it:
1. SH3PXD2A (SH3 and PX domain-containing protein 2A) up-regulates the activity of [this protein] by binding.
  Evidence (PMID 20943948; Homo sapiens, HEK-293 cell): Tks4 and Tks5 bind [this protein] through their SH3 domains in a Rac-independent manner NoxO1 is required for full Nox1 and Nox3 oxidase activity at least partially because of its role in the plasma membrane recruitment of the [this protein] activator protein Tks4 and Tks5 support Nox1- and Nox3-dependent ROS generation
2. SH3PXD2B (SH3 and PX domain-containing protein 2B) up-regulates the activity of [this protein] by binding.
  Evidence (PMID 20943948; Homo sapiens, HEK-293 cell): Tks4 and Tks5 bind [this protein] through their SH3 domains in a Rac-independent manner NoxO1 is required for full Nox1 and Nox3 oxidase activity at least partially because of its role in the plasma membrane recruitment of the [this protein] activator protein Tks4 and Tks5 support Nox1- and Nox3-dependent ROS generation
3. SRC (Proto-oncogene tyrosine-protein kinase Src) up-regulates [this protein] by phosphorylation at Tyr110 (RGHAAIDyTQLGLRF).
  Evidence (PMID 20943948; Homo sapiens): Here, we show that the interaction of [this protein] and tks proteins is dependent on src activity. Interestingly, the abolishment of src-mediated phosphorylation of tyr110 on [this protein] and of tyr508 on tks4 blocks their binding and decreases nox1-dependent ros generation.
4. NOXO1 (NADPH oxidase organizer 1) up-regulates the activity of [this protein] by relocalization.
  Evidence (PMID 20943948; Homo sapiens, HEK-293 cell): Tks4 and Tks5 bind [this protein] through their SH3 domains in a Rac-independent manner NoxO1 is required for full Nox1 and Nox3 oxidase activity at least partially because of its role in the plasma membrane recruitment of the [this protein] activator protein Tks4 and Tks5 support Nox1- and Nox3-dependent ROS generation
5. TP53 (Cellular tumor antigen p53) increases the expression of [this protein] by transcriptional regulation.
  Evidence (PMID 19879762; Homo sapiens): As a transcription factor, p53 induces several pro-apoptotic Bcl-2 members including Bax, Puma, Noxa and Bid, and represses the transcription of certain anti-apoptotic genes, including those encoding Bcl-2, Bcl-xL and survivin 3_and_5.
6. ERK1/2 (protein family: MAPK3, MAPK1) down-regulates [this protein] by phosphorylation.
  Evidence (PMID 20230789; Homo sapiens; inferred from 70% family members): Accumulating evidence indicates that protein phosphorylation regulates nox activity. In this report, we show that serine282 residue of nox activator 1 ([this protein]) is phosphorylated by erk in response to egf resulting in desensitization of nox1 activity
7. Gbeta (protein family: GNB5, GNB3, GNB1, GNB2, GNB4) down-regulates [this protein] by phosphorylation.
  Evidence (PMID 20230789; Homo sapiens; inferred from 70% family members): Accumulating evidence indicates that protein phosphorylation regulates nox activity. In this report, we show that serine282 residue of nox activator 1 ([this protein]) is phosphorylated by erk in response to egf resulting in desensitization of nox1 activity
8. MAPK1 (Mitogen-activated protein kinase 1) down-regulates [this protein] by phosphorylation at Ser282 (VGKQAPLsPGLPAMG).
  Evidence (PMID 20230789; Homo sapiens): Accumulating evidence indicates that protein phosphorylation regulates nox activity. In this report, we show that serine282 residue of nox activator 1 ([this protein]) is phosphorylated by erk in response to egf resulting in desensitization of nox1 activity
  Evidence (PMID 20110267; Homo sapiens, HEK-293 cell): These results demonstrated a critical role of [this protein] phosphorylation on ser-282 and ser-172 in preventing nox1 hyperactivation through the decrease of [this protein] interaction to nox1 and rac1.
9. MAPK3 (Mitogen-activated protein kinase 3) down-regulates [this protein] by phosphorylation at Ser282 (VGKQAPLsPGLPAMG).
  Evidence (PMID 20230789; Homo sapiens): Accumulating evidence indicates that protein phosphorylation regulates nox activity. In this report, we show that serine282 residue of nox activator 1 ([this protein]) is phosphorylated by erk in response to egf resulting in desensitization of nox1 activity
10. PKA (protein family: PRKACA, PRKACG, PRKACB) down-regulates the activity of [this protein] by phosphorylation at Ser461 (VPAGPRMsGAPGRLP), Ser172 (DQVQRRGsLPPRQVP).
  Evidence (PMID 20943948; Homo sapiens, colonic epithelium cell line): On the other hand, our group has shown that protein kinase A (PKA) inhibits Nox1 activity in colon epithelial cells by phosphorylating [this protein] at two distinct sites, Ser172 and Ser461
11. PRKACA (cAMP-dependent protein kinase catalytic subunit alpha) down-regulates [this protein] by phosphorylation at Ser172 (DQVQRRGsLPPRQVP).
  Evidence (PMID 20110267; Homo sapiens): We identified ser-282 as target of mapk and ser-172 as target of pkc and pka in vitro and in a transfected human embryonic kidney 293 (hek293) cell model using site directed mutagenesis and phosphopeptide mapping analysis. In hek293 cells, phosphorylation of these sites occurred at a basal level and down-regulated constitutive nox1 activity. I
12. PRKCA (Protein kinase C alpha type) down-regulates [this protein] by phosphorylation at Ser172 (DQVQRRGsLPPRQVP).
  Evidence (PMID 20110267; Homo sapiens, HEK-293 cell): Phosphorylation of [this protein] ([this protein]) on serine 282 by map kinases and on serine 172 by protein kinase c and protein kinase a prevents nox1 hyperactivation.

Regulated entity: NOXA1
Identifier: Q86UR1
Protein name: NADPH oxidase activator 1